Automatic matches of the figure's words to Homo sapiens gene names (unchecked): GABARAP, AKR1C1, IDH1, AMBRA1, HIF1A, BNIP3, IDH3B, ATP5PO, MRAS, NDUFA5, SUCLA2, RAB7B, NDUFA2, COX7A2L, PLCB1, COL1A2, COL3A1, ATP5F1D, COL4A1, MT-CYB, NDUFS5, COL1A1, B4GALT5, PNP, UROD, HEXA, SMPD1, IMPDH1, DHFR, GSTA1, PYGM, CKM, TALDO1, STT3A, MAT2A, ASAH1, GALC, PTS, BTD, PCYT1A, ALDH5A1, TKT, GCLC, COX15, SGMS2, PGM2L1, NAPRT, NMNAT1, NANS, AGPAT3, SDSL, GALNT11, CA13, SCLY, NSD1, MARS2, APIP, DSE, PIGV, B4GALT7, GANC, PPP1CC, CPT2, COL11A1, PRSS3, COL16A1, COL5A1, ATP1B1, COL5A2, ITGA1, FN1, TNC, SDC4, HSPG2, CITED2, C9orf72

Caption: Proteome analysis after Mg treatment for t = 2 days. Enriched pathways found in proteome analysis matched enrichment pathways found from transcriptome sequencing, including chemical carcinogenesis- ROS, mitophagy, AGE-RAGE, citrate cycle, ECM-receptor interactions, and so forth
Paper: Reduction reactions dominate the interactions between Mg alloys and cells: Understanding the mechanisms. Jua Kim, et al. Bioact Mater. 2025 Mar;45(NA). PMC11647666, F7
Pathway figure: Proteome analysis after Mg treatment for t = 2 days
